alpha-humulene/beta-caryophyllene synthase
KEGG ortholog K14184
Symbol: TPS21
EC: 4.2.3.104, 4.2.3.57

Reactions catalysed
- trans,trans-Farnesyl diphosphate <=> Humulene + Diphosphate (R08373)
- trans,trans-Farnesyl diphosphate <=> beta-Caryophyllene + Diphosphate (R08541)

Pathways
- Sesquiterpenoid and triterpenoid biosynthesis (map00909)
- Metabolic pathways (map01100)
- Biosynthesis of secondary metabolites (map01110)

Functional classification
- Enzymes > 4. Lyases > 4.2  Carbon-oxygen lyases > 4.2.3  Acting on phosphates > 4.2.3.57  (-)-beta-caryophyllene synthase
- Enzymes > 4. Lyases > 4.2  Carbon-oxygen lyases > 4.2.3  Acting on phosphates > 4.2.3.104  alpha-humulene synthase

Genes in model organisms
- Arabidopsis thaliana (thale cress): TPS21

Cross-references
- GO: 0080017 0080016

References
- Chen F et al. Biosynthesis and emission of terpenoid volatiles from Arabidopsis flowers. Plant Cell 15:481-94 (2003) doi:10.1105/tpc.007989
